NFKB1: innate immunity interactions
Curated in InnateDB. Organism: Homo sapiens.

- ABCC2 physically associates with NFKB1 (physical association; NFKB1 DNA). coimmunoprecipitation, epithelial cell, embryonic kidney cell line, PMID 21988832
- BAG1 and NFKB1 physically associate at the EGFR promoter (physical association; NFKB1 DNA). chromatin immunoprecipitation assay, epithelial cell, colorectal cancer cell line, PMID 21963853
- BAG1 and NFKB1 physically associate at the PTGS2 promoter (physical association; NFKB1 DNA). chromatin immunoprecipitation assay, epithelial cell, colorectal cancer cell line, PMID 21963853
- Il1a physically associates with NFKB1 (physical association; NFKB1 DNA). anti tag coimmunoprecipitation, epithelial cell, embryonic kidney cell line, PMID 21734074
- Il33 physically associates with NFKB1 (physical association; NFKB1 DNA). anti tag coimmunoprecipitation, epithelial cell, embryonic kidney cell line, PMID 21734074
- MMP3 physically associates with NFKB1 (physical association; NFKB1 DNA). anti tag coimmunoprecipitation, epithelial cell, embryonic kidney cell line, PMID 24416274
- NFKB1 (P50) physically associates with the PADI1 cis-element (CNSi) (physical association; NFKB1 DNA). chromatin immunoprecipitation assay, epidermal cell, keratinocyte, PMID 20596086
- NFKB1 physically associates with BAG1 (physical association; NFKB1 DNA). anti bait coimmunoprecipitation, epithelial cell, colorectal cancer cell line, PMID 21963853
- NFKB1 physically associates with BCL3 promoter (physical association; NFKB1 DNA). chromatin immunoprecipitation assay, lymphocyte, T-lymphocyte cell line, PMID 25089799
- NFKB1 physically associates with EGFR promoter (physical association; NFKB1 DNA). chromatin immunoprecipitation assay, epithelial cell, colorectal cancer cell line, PMID 21963853
- NFKB1 physically associates with FSCN1 promoter (physical association; NFKB1 DNA, FSCN1 DNA). chromatin immunoprecipitation assay, gastric adenocarcinoma cell line, PMID 24527098
- NFKB1 physically associates with NFKBIA (physical association; NFKBIA DNA, NFKB1 DNA). anti bait coimmunoprecipitation, bronchial smooth muscle cell, bronchus, PMID 21719482
- NFKB1 physically associates with PTGS2 promoter (physical association; NFKB1 DNA). chromatin immunoprecipitation assay, epithelial cell, colorectal cancer cell line, PMID 21963853
- NFKB1 physically associates with TSLP promoter (physical association; NFKB1 DNA, TSLP DNA). chromatin immunoprecipitation assay, epithelial cell, bronchial epithelial cell line, PMID 18832669
- NFKB1 physically associates with TSLP promoter (physical association; NFKB1 DNA, TSLP DNA). electrophoretic mobility shift assay, epithelial cell of lung, lund adenocarcinoma cell line, PMID 17213320
- NFKB1 physically associates with TSLP promoter (physical association; NFKB1 DNA, TSLP DNA). electrophoretic mobility supershift assay, epithelial cell, colorectal adenocarcinoma cell line, PMID 23310954
- NFKBIZ physically associates with NFKB1 (physical association; NFKB1 DNA). anti bait coimmunoprecipitation, natural killer cell, peripheral blood mononuclear cell, PMID 21224476
- RELA and NFKB1 physically associate with NFKB2 (physical association; NFKB1 DNA, NFKB2 DNA). anti bait coimmunoprecipitation, monocyte, peripheral blood mononuclear cell, PMID 25225662
- RELA physically associates with NFKB1 gene (physical association; NFKB1 DNA). chromatin immunoprecipitation assay, epithelial cell, middle ear, PMID 24368180